MNXR167043: reaction in the MetaNetX namespace

Reaction: PMF [side 1] + rifampicin [side 2] = PMF [side 2] + rifampicin [side 1]
Mass and charge balanced. Transport between compartments.

The same reaction in each source database:
- Rhea 35227: rifampicin(in) + H(+)(out) = rifampicin(out) + H(+)(in)
